3-O-alpha-D-mannopyranosyl-alpha-D-mannopyranose xylosylphosphotransferase
EC 2.7.8.32
Class: Transferases > Transferring phosphorus-containing groups > Transferases for other substituted phosphate groups
Systematic name: UDP-D-xylose:3-O-alpha-D-mannopyranosyl-alpha-D-mannopyranose xylosylphosphotransferase
Also called: XPT1

Reaction
- UDP-xylose + 3-O-alpha-D-mannopyranosyl-alpha-D-mannopyranose = UMP + 3-O-(6-O-alpha-D-xylosylphospho-alpha-D-mannopyranosyl)-alpha-D-mannopyranose

Reactions in KEGG
- UDP-D-xylose + 3-O-alpha-D-Mannopyranosyl-alpha-D-mannopyranose <=> UMP + 3-O-(6-O-alpha-D-Xylosylphospho-alpha-D-mannopyranosyl)-alpha-D-mannopyranose (R09642)

Substrates
- UDP-xylose; 3-O-alpha-D-mannopyranosyl-alpha-D-mannopyranose

Products
- UMP; 3-O-(6-O-alpha-D-xylosylphospho-alpha-D-mannopyranosyl)-alpha-D-mannopyranose

Comment
- Mn2+ required for activity. The enzyme is specific for mannose as an acceptor but is flexible as to the structural context of the mannosyl disaccharide.

Orthologs
- 3-O-alpha-D-mannopyranosyl-alpha-D-mannopyranose xylosylphosphotransferase (XPT1, K18706)

History
- EC 2.7.8.32 created 2011

References
- Reilly MC et al. A novel xylosylphosphotransferase activity discovered in Cryptococcus neoformans. J Biol Chem 284:36118-27 (2009) PMID:19864415
